A compound

[Properties]
Formula: C13H23N3O8R2

[Reactions]
Protein alpha-D-glucosyl-1,2-beta-D-galactosyl-L-hydroxylysine + H2O <=> D-Glucose + this compound (R04503, EC 3.2.1.107)

Name of this compound: Protein beta-D-galactosyl-L-hydroxylysine
KEGG compound C04542

[Comment]
Generic compound in reaction hierarchy

[Cross-references]
PubChem: 7148
